Reaction: Spermidine + Enzyme-Glutathione complex <-> Enzyme-Glutathione-Spermidine complex (SABIO-RK)

Trypanosoma brucei: trypanothione synthase (EC 6.3.1.9), tryS (Q8IEX1). Source: Dissecting the catalytic mechanism of Trypanosoma brucei trypanothione synthetase by kinetic analysis and computational modeling (PMID 23814051).
  Enzyme-Glutathione complex + Spermidine => Enzyme-Glutathione-Spermidine complex